C–C bond formation coupled with C–C bond cleavage during the oxidative upgrading of glycerol to glycolaldehyde
Electrosynthesis
of Chemicals from Biomass Glycerol. Haoyuan Chi, et al. JACS Au. 2025 Jul 05;5(7). PMC12308388, F3

(a) C–C bond formation coupled with C–C bond cleavage during the oxidative upgrading of glycerol to glycolaldehyde. Reproduced with permission from ref . Copyright 2023 American Chemical Society. (b) Proposed route for electrosynthesis of ethylene glycol from biomass glycerol. Reproduced with permission from ref . Copyright 2025 Springer Nature. (c) Enhancing glycerol conversion and selectivity toward glycolic acid via precise nanostructuring of electrocatalysts. Reproduced with permission from ref . Copyright 2021 American Chemical Society. (d) Schematic illustration of the glycerol oxidation pathway and its correlation with the Hammett parameters. Reproduced with permission from ref . Copyright 2023 John Wiley and Sons
